fructoselysine and psicoselysine degradation

Source: MetaCyc pathway diagram

Processes:
1. N6-(D-psicosyl)-L-lysine <=> N6-(D-fructosyl)-L-lysine
   catalysed by: FrlC (needs or is activated by Ni2+) (inhibited by Zn2+)
2. ATP + N6-(D-fructosyl)-L-lysine => H+ + ADP + N6-(6-phospho-D-fructosyl)-L-lysine
   catalysed by: FrlD
3. H2O + N6-(6-phospho-D-fructosyl)-L-lysine => β-D-glucose 6-phosphate + lys
   catalysed by: FrlB (needs or is activated by EGTA, EDTA) (inhibited by Zn2+)

Identifier: PWY0-521
